Enzyme: Transferred to 3.5.1.28
EC 3.4.19.10
Class: Hydrolases > Acting on peptide bonds (peptidases) > Omega peptidases

[Comment]
Transferred entry: acylmuramoyl-Ala peptidase. Now EC 3.5.1.28, N-acetylmuramoyl-L-alanine amidase

[History]
EC 3.4.19.10 created 1972 as EC 3.4.12.5, transferred 1978 to EC 3.4.17.7, transferred 1992 to EC 3.4.19.10, deleted 1997
